Organism: Rhodopseudomonas palustris (strain BisB5)

Member: Aerobic magnesium-protoporphyrin IX monomethyl ester [oxidative] cyclase, gene acsF (RPD_3726), UniProt Q132P2, EC 1.14.13.81
  Mg-protoporphyrin IX 13-monomethyl ester + 3 NADPH + 3 O2 + 2 H(+) = 3,8-divinyl protochlorophyllide a + 3 NADP(+) + 5 H2O [RHEA:33235]
  Cofactors: Fe cation
  Evidence for the pathway: by sequence model
Member: Light-independent protochlorophyllide reductase subunit B, gene bchB (RPD_3735), UniProt Q132N3, EC 1.3.7.7
  chlorophyllide a + oxidized 2[4Fe-4S]-[ferredoxin] + 2 ADP + 2 phosphate = protochlorophyllide a + reduced 2[4Fe-4S]-[ferredoxin] + 2 ATP + 2 H2O [RHEA:28202]
  Cofactors: [4Fe-4S] cluster
  Evidence for the pathway: by sequence model
Member: Light-independent protochlorophyllide reductase iron-sulfur ATP-binding protein, gene bchL (RPD_3733), UniProt Q132N5, EC 1.3.7.7
  chlorophyllide a + oxidized 2[4Fe-4S]-[ferredoxin] + 2 ADP + 2 phosphate = protochlorophyllide a + reduced 2[4Fe-4S]-[ferredoxin] + 2 ATP + 2 H2O [RHEA:28202]
  Cofactors: [4Fe-4S] cluster
  Evidence for the pathway: by sequence model
Member: Light-independent protochlorophyllide reductase subunit N, gene bchN (RPD_3736), UniProt Q132N2, EC 1.3.7.7
  chlorophyllide a + oxidized 2[4Fe-4S]-[ferredoxin] + 2 ADP + 2 phosphate = protochlorophyllide a + reduced 2[4Fe-4S]-[ferredoxin] + 2 ATP + 2 H2O [RHEA:28202]
  Cofactors: [4Fe-4S] cluster
  Function: Component of the dark-operative protochlorophyllide reductase (DPOR) that uses Mg-ATP and reduced ferredoxin to reduce ring D of protochlorophyllide (Pchlide) to form chlorophyllide a (Chlide). This reaction is light-independent. The NB-protein (BchN-BchB) is the catalytic component of the complex.
  Evidence for the pathway: by sequence model

Pathway: bacteriochlorophyll biosynthesis (light-independent) (porphyrin-containing compound metabolism) in Rhodopseudomonas palustris (strain BisB5).
